A mathematical model (Trypanosoma brucei)

Compartments: cytosol (size 5.4549) GO:0005829; glycosome (size 0.2451) GO:0020015; default (size 1) GO:0005623

Species
- Fru_e [default]: initial 5; fixed; CHEBI:28757
- _2PGA_c [cytosol]: initial 0.1; PubChem 59
- Fru_g [glycosome]: initial 0.1; CHEBI:28757
- Fru_c [cytosol]: initial 0.1; CHEBI:28757
- DHAP_c [cytosol]: initial 2.23133; CHEBI:57642
- ATP_g [glycosome]: initial 0.2405; CHEBI:15422
- DHAP_g [glycosome]: initial 8.48313; CHEBI:57642
- ADP_g [glycosome]: initial 1.519; CHEBI:16761
- Glc6P_g [glycosome]: initial 0.5; CHEBI:4170
- ADP_c [cytosol]: initial 1.3165; CHEBI:16761
- _3PGA_c [cytosol]: initial 0.1; CHEBI:17794
- NADPH_c [cytosol]: initial 3.9; CHEBI:16474
- Fru6P_g [glycosome]: initial 0.5; PubChem 444848
- Fru6P_c [cytosol]: initial 0.9; fixed; PubChem 444848
- Pi_g [glycosome]: initial 0; fixed; CHEBI:28874
- O2_c [default]: initial 1; fixed; CHEBI:15379
- NADP_c [cytosol]: initial 0.1; CHEBI:18009
- ATP_c [cytosol]: initial 0.3417; CHEBI:15422
- NADP_g [glycosome]: initial 0.1; CHEBI:18009
- _6PG_g [glycosome]: initial 0.0841958; CHEBI:48928
- CO2_c [cytosol]: initial 0; fixed; CHEBI:16526
- Rul5P_c [cytosol]: initial 0.41282; CHEBI:58121
- _6PG_c [cytosol]: initial 0.0841958; CHEBI:48928
- Rul5P_g [glycosome]: initial 0.41282; CHEBI:58121
- Glc6P_c [cytosol]: initial 0.5; CHEBI:4170
- Rib5P_c [cytosol]: initial 0.01; fixed; CHEBI:58273
- _13BPGA_g [glycosome]: initial 0.5; PubChem 683
- Glc_c [cytosol]: initial 0.1; CHEBI:17234
- Rib5P_g [glycosome]: initial 0.01; CHEBI:33942
- Glc_g [glycosome]: initial 0.1; CHEBI:17234
- Glc_e [default]: initial 5; fixed; CHEBI:17234
- NADPH_g [glycosome]: initial 3.9; CHEBI:16474
- Rib_g [glycosome]: initial 0.01; fixed; CHEBI:33842
- Pyr_c [cytosol]: initial 10; CHEBI:15361
- Pyr_e [default]: initial 0; fixed; CHEBI:15361
- NAD_g [glycosome]: initial 2; CHEBI:13389
- Fru16BP_g [glycosome]: initial 10; CHEBI:40595
- GA3P_g [glycosome]: initial 2.5; CHEBI:17138
- Gly_e [default]: initial 0; fixed; CHEBI:17754
- TSH2_c [cytosol]: initial 0.01; CHEBI:35490
- CO2_g [glycosome]: initial 0; fixed; CHEBI:16526
- Gly3P_c [cytosol]: initial 2.76867; CHEBI:14336
- Gly3P_g [glycosome]: initial 10.5169; CHEBI:14336
- _6PGL_c [cytosol]: initial 0.0795278; UniProt Q9GRG6
- TS2_c [cytosol]: initial 0.37; CHEBI:17842
- _6PGL_g [glycosome]: initial 0.0795278; UniProt Q9GRG6
- PEP_c [cytosol]: initial 1; CHEBI:18021
- AMP_g [glycosome]: initial 4.2405; CHEBI:16027
- _3PGA_g [glycosome]: initial 0.1; CHEBI:17794
- AMP_c [cytosol]: initial 2.2418; CHEBI:16027
- NADH_g [glycosome]: initial 2; CHEBI:16908

Reactions
1. TPI_g: DHAP_g [glycosome] <=> GA3P_g [glycosome]
   modifiers: DHAP_g [glycosome], GA3P_g [glycosome]
   rate = v1sub1prod(TPI_g_Vmax, TPI_g_Keq, DHAP_g, TPI_g_KmDHAP, GA3P_g, TPI_g_KmGA3P)
   with TPI_g_Vmax = 999.3, TPI_g_Keq = 0.046, TPI_g_KmDHAP = 1.2, TPI_g_KmGA3P = 0.25
2. PYK_c: PEP_c [cytosol] + ADP_c [cytosol] <=> Pyr_c [cytosol] + ATP_c [cytosol]
   modifiers: ADP_c [cytosol], Pyr_c [cytosol], ATP_c [cytosol], PEP_c [cytosol]
   rate = PYK_c_Vmax * ADP_c * (1 - Pyr_c * ATP_c / (PYK_c_Keq * PEP_c * ADP_c)) * (PEP_c / (PYK_c_KmPEP * (1 + ADP_c / PYK_c_KiADP + ATP_c / PYK_c_KiATP)))^PYK_c_n / (PYK_c_KmADP * (1 + (PEP_c / (PYK_c_KmPEP * (1 + ADP_c / PYK_c_KiADP + ATP_c / PYK_c_KiATP)))^PYK_c_n + Pyr_c / PYK_c_KmPyr) * (1 + ADP_c / PYK_c_KmADP + ATP_c / PYK_c_KmATP))
   with PYK_c_Vmax = 1020, PYK_c_KmPEP = 0.34, PYK_c_KiATP = 0.57, PYK_c_KiADP = 0.64, PYK_c_n = 2.5, PYK_c_KmADP = 0.114, PYK_c_Keq = 10800, PYK_c_KmPyr = 50, PYK_c_KmATP = 15
3. PFK_g: ATP_g [glycosome] + Fru6P_g [glycosome] <=> Fru16BP_g [glycosome] + ADP_g [glycosome]
   modifiers: Fru6P_g [glycosome], ATP_g [glycosome], Fru16BP_g [glycosome], ADP_g [glycosome]
   rate = PFK_g_Vmax * PFK_g_Ki1 * Fru6P_g * ATP_g * (1 - Fru16BP_g * ADP_g / (PFK_g_Keq * Fru6P_g * ATP_g)) / (PFK_g_KmFru6P * PFK_g_KmATP * (Fru16BP_g + PFK_g_Ki1) * (PFK_g_KsATP / PFK_g_KmATP + Fru6P_g / PFK_g_KmFru6P + ATP_g / PFK_g_KmATP + ADP_g / PFK_g_KmADP + Fru16BP_g * ADP_g / (PFK_g_KmADP * PFK_g_Ki2) + Fru6P_g * ATP_g / (PFK_g_KmFru6P * PFK_g_KmATP)))
   with PFK_g_Vmax = 1708, PFK_g_Ki1 = 15.8, PFK_g_KmFru6P = 0.999, PFK_g_KmATP = 0.0648, PFK_g_Keq = 1035, PFK_g_KsATP = 0.0393, PFK_g_KmADP = 1, PFK_g_Ki2 = 10.7
4. G6PDH_g: Glc6P_g [glycosome] + NADP_g [glycosome] <=> _6PGL_g [glycosome] + NADPH_g [glycosome]
   modifiers: Glc6P_g [glycosome], NADP_g [glycosome], _6PGL_g [glycosome], NADPH_g [glycosome]
   rate = v2sub2prod(G6PDH_g_Vmax, G6PDH_g_Keq, Glc6P_g, G6PDH_g_KmGlc6P, NADP_g, G6PDH_g_KmNADP, _6PGL_g, G6PDH_g_Km6PGL, NADPH_g, G6PDH_g_KmNADPH)
   with G6PDH_g_Vmax = 8.4, G6PDH_g_Keq = 5.02, G6PDH_g_KmGlc6P = 0.058, G6PDH_g_KmNADP = 0.0094, G6PDH_g_Km6PGL = 0.04, G6PDH_g_KmNADPH = 0.0001
5. PGAM_c: _3PGA_c [cytosol] <=> _2PGA_c [cytosol]
   modifiers: _3PGA_c [cytosol], _2PGA_c [cytosol]
   rate = v1sub1prod(PGAM_c_Vmax, PGAM_c_Keq, _3PGA_c, PGAM_c_Km3PGA, _2PGA_c, PGAM_c_Km2PGA)
   with PGAM_c_Vmax = 225, PGAM_c_Keq = 0.17, PGAM_c_Km3PGA = 0.15, PGAM_c_Km2PGA = 0.16
6. PyrT_c: Pyr_c [cytosol] => Pyr_e [default]
   modifier: Pyr_c [cytosol]
   rate = v1sub(PyrT_c_Vmax, Pyr_c, PyrT_c_KmPyr)
   with PyrT_c_Vmax = 230, PyrT_c_KmPyr = 1.96
7. G6PDH_c: Glc6P_c [cytosol] + NADP_c [cytosol] <=> NADPH_c [cytosol] + _6PGL_c [cytosol]
   modifiers: Glc6P_c [cytosol], NADP_c [cytosol], _6PGL_c [cytosol], NADPH_c [cytosol]
   rate = v2sub2prod(G6PDH_c_Vmax, G6PDH_c_Keq, Glc6P_c, G6PDH_c_KmGlc6P, NADP_c, G6PDH_c_KmNADP, _6PGL_c, G6PDH_c_Km6PGL, NADPH_c, G6PDH_c_KmNADPH)
   with G6PDH_c_Vmax = 8.4, G6PDH_c_Keq = 5.02, G6PDH_c_KmGlc6P = 0.058, G6PDH_c_KmNADP = 0.0094, G6PDH_c_Km6PGL = 0.04, G6PDH_c_KmNADPH = 0.0001
8. ENO_c: _2PGA_c [cytosol] <=> PEP_c [cytosol]
   modifiers: _2PGA_c [cytosol], PEP_c [cytosol]
   rate = v1sub1prod(ENO_c_Vmax, ENO_c_Keq, _2PGA_c, ENO_c_Km2PGA, PEP_c, ENO_c_KmPEP)
   with ENO_c_Vmax = 598, ENO_c_Keq = 4.17, ENO_c_Km2PGA = 0.054, ENO_c_KmPEP = 0.24
9. HXK_g: ATP_g [glycosome] + Glc_g [glycosome] <=> Glc6P_g [glycosome] + ADP_g [glycosome]
   modifiers: Fru_g [glycosome] (lowers the rate), Fru6P_g [glycosome] (lowers the rate), Glc_g [glycosome], ATP_g [glycosome], Glc6P_g [glycosome], ADP_g [glycosome]
   rate = v2sub2prod_compinhib(HXK_g_Vmax, HXK_g_Keq, Glc_g, HXK_g_KmGlc, ATP_g, HXK_g_KmATP, Glc6P_g, HXK_g_KmGlc6P, ADP_g, HXK_g_KmADP, Fru_g, HXK_g_KiFru, Fru6P_g, HXK_g_KiFru6P)
   with HXK_g_Vmax = 1774.68, HXK_g_Keq = 759, HXK_g_KmGlc = 0.1, HXK_g_KmATP = 0.116, HXK_g_KmGlc6P = 2.7, HXK_g_KmADP = 0.126, HXK_g_KiFru = 0.35, HXK_g_KiFru6P = 2.7
10. RK_g: ADP_g [glycosome] + Rib5P_g [glycosome] <=> ATP_g [glycosome] + Rib_g [glycosome]
   modifiers: Rib5P_g [glycosome], ADP_g [glycosome], Rib_g [glycosome], ATP_g [glycosome]
   rate = v2sub2prod(RK_g_Vmax, RK_g_Keq, Rib5P_g, RK_g_KmRib5P, ADP_g, RK_g_KmADP, Rib_g, RK_g_KmRib, ATP_g, RK_g_KmATP)
   with RK_g_Vmax = 10, RK_g_Keq = 0.0036, RK_g_KmRib5P = 0.39, RK_g_KmADP = 0.25, RK_g_KmRib = 0.51, RK_g_KmATP = 0.24
11. _3PGAT_g: _3PGA_g [glycosome] <=> _3PGA_c [cytosol]
   modifiers: _3PGA_g [glycosome], _3PGA_c [cytosol]
   rate = mass_action_rev(_3PGAT_g_k, _3PGA_g, _3PGAT_g_k, _3PGA_c)
   with _3PGAT_g_k = 250
12. NADPHu_c: NADPH_c [cytosol] => NADP_c [cytosol]
   modifier: NADPH_c [cytosol]
   rate = mass_action_irrev(NADPHu_c_k, NADPH_c)
   with NADPHu_c_k = 2
13. HXK_c: Glc_c [cytosol] + ATP_c [cytosol] <=> Glc6P_c [cytosol] + ADP_c [cytosol]
   modifiers: Fru_c [cytosol] (lowers the rate), Fru6P_c [cytosol] (lowers the rate), Glc_c [cytosol], ATP_c [cytosol], Glc6P_c [cytosol], ADP_c [cytosol]
   rate = v2sub2prod_compinhib(HXK_c_Vmax, HXK_c_Keq, Glc_c, HXK_c_KmGlc, ATP_c, HXK_c_KmATP, Glc6P_c, HXK_c_KmGlc6P, ADP_c, HXK_c_KmADP, Fru_c, HXK_c_KiFru, Fru6P_c, HXK_c_KiFru6P)
   with HXK_c_Vmax = 154.32, HXK_c_Keq = 759, HXK_c_KmGlc = 0.1, HXK_c_KmATP = 0.116, HXK_c_KmGlc6P = 2.7, HXK_c_KmADP = 0.126, HXK_c_KiFru = 0.35, HXK_c_KiFru6P = 2.7
14. NADPHu_g: NADPH_g [glycosome] => NADP_g [glycosome]
   modifier: NADPH_g [glycosome]
   rate = mass_action_irrev(NADPHu_g_k, NADPH_g)
   with NADPHu_g_k = 2
15. HXKfru_g: Fru_g [glycosome] + ATP_g [glycosome] <=> ADP_g [glycosome] + Fru6P_g [glycosome]
   modifiers: Glc_g [glycosome] (lowers the rate), Glc6P_g [glycosome] (lowers the rate), Fru_g [glycosome], ATP_g [glycosome], Fru6P_g [glycosome], ADP_g [glycosome]
   rate = v2sub2prod_compinhib(HXKfru_g_Vmax, HXKfru_g_Keq, Fru_g, HXKfru_g_KmFru, ATP_g, HXKfru_g_KmATP, Fru6P_g, HXKfru_g_KmFru6P, ADP_g, HXKfru_g_KmADP, Glc_g, HXKfru_g_KiGlc, Glc6P_g, HXKfru_g_KiGlc6P)
   with HXKfru_g_Vmax = 1774.68, HXKfru_g_Keq = 631, HXKfru_g_KmFru = 0.35, HXKfru_g_KmATP = 0.116, HXKfru_g_KmFru6P = 2.7, HXKfru_g_KmADP = 0.126, HXKfru_g_KiGlc = 0.1, HXKfru_g_KiGlc6P = 2.7
16. G6PP_c: Glc6P_c [cytosol] <=> Glc_c [cytosol]
   modifiers: Glc6P_c [cytosol], Glc_c [cytosol]
   rate = v1sub1prod(G6PP_c_Vmax, G6PP_c_Keq, Glc6P_c, G6PP_c_KmGlc6P, Glc_c, G6PP_c_KmGlc)
   with G6PP_c_Vmax = 28, G6PP_c_Keq = 263, G6PP_c_KmGlc6P = 5.6, G6PP_c_KmGlc = 5.6
17. AK_c: 2 ADP_c [cytosol] <=> AMP_c [cytosol] + ATP_c [cytosol]
   modifiers: ADP_c [cytosol], AMP_c [cytosol], ATP_c [cytosol]
   rate = vAK(ADP_c, AMP_c, ATP_c, AK_c_k1, AK_c_k2)
   with AK_c_k1 = 480, AK_c_k2 = 1000
18. PGI_g: Glc6P_g [glycosome] <=> Fru6P_g [glycosome]
   modifiers: _6PG_g [glycosome] (lowers the rate), Glc6P_g [glycosome], Fru6P_g [glycosome]
   rate = PGI_g_Vmax * Glc6P_g * (1 - Fru6P_g / (PGI_g_Keq * Glc6P_g)) / (PGI_g_KmGlc6P * (1 + Glc6P_g / PGI_g_KmGlc6P + Fru6P_g / PGI_g_KmFru6P + _6PG_g / PGI_g_Ki6PG))
   with PGI_g_Vmax = 1305, PGI_g_KmGlc6P = 0.4, PGI_g_Keq = 0.457, PGI_g_KmFru6P = 0.12, PGI_g_Ki6PG = 0.14
19. HXKfru_c: Fru_c [cytosol] + ATP_c [cytosol] <=> ADP_c [cytosol] + Fru6P_c [cytosol]
   modifiers: Glc_c [cytosol] (lowers the rate), Glc6P_c [cytosol] (lowers the rate), Fru_c [cytosol], ATP_c [cytosol], Fru6P_c [cytosol], ADP_c [cytosol]
   rate = v2sub2prod_compinhib(HXKfru_c_Vmax, HXKfru_c_Keq, Fru_c, HXKfru_c_KmFru, ATP_c, HXKfru_c_KmATP, Fru6P_c, HXKfru_c_KmFru6P, ADP_c, HXKfru_c_KmADP, Glc_c, HXKfru_c_KiGlc, Glc6P_c, HXKfru_c_KiGlc6P)
   with HXKfru_c_Vmax = 154.32, HXKfru_c_Keq = 631, HXKfru_c_KmFru = 0.35, HXKfru_c_KmATP = 0.116, HXKfru_c_KmFru6P = 2.7, HXKfru_c_KmADP = 0.126, HXKfru_c_KiGlc = 0.1, HXKfru_c_KiGlc6P = 2.7
20. TOX_c: TSH2_c [cytosol] => TS2_c [cytosol]
   modifier: TSH2_c [cytosol]
   rate = mass_action_irrev(TOX_c_k, TSH2_c)
   with TOX_c_k = 2
21. GDA_g: Gly3P_g [glycosome] + DHAP_c [cytosol] <=> Gly3P_c [cytosol] + DHAP_g [glycosome]
   modifiers: Gly3P_g [glycosome], DHAP_c [cytosol], Gly3P_c [cytosol], DHAP_g [glycosome]
   rate = Gly3P_g * GDA_g_k * DHAP_c - Gly3P_c * GDA_g_k * DHAP_g
   with GDA_g_k = 600
22. FruT_g: Fru_c [cytosol] <=> Fru_g [glycosome]
   modifiers: Fru_c [cytosol], Fru_g [glycosome]
   rate = mass_action_rev(FruT_g_k1, Fru_c, FruT_g_k2, Fru_g)
   with FruT_g_k1 = 250000, FruT_g_k2 = 250000
23. PGL_c: _6PGL_c [cytosol] <=> _6PG_c [cytosol]
   modifiers: _6PGL_c [cytosol], _6PG_c [cytosol]
   rate = PGL_c_k * cytosol * (_6PGL_c - _6PG_c / PGL_c_Keq) + v1sub1prod(PGL_c_Vmax, PGL_c_Keq, _6PGL_c, PGL_c_Km6PGL, _6PG_c, PGL_c_Km6PG)
   with PGL_c_Vmax = 28, PGL_c_Keq = 20000, PGL_c_Km6PGL = 0.05, PGL_c_Km6PG = 0.05, PGL_c_k = 0.055
24. FruT_c: Fru_e [default] <=> Fru_c [cytosol]
   modifiers: Fru_e [default], Fru_c [cytosol]
   rate = FruT_c_Vmax * (Fru_e - Fru_c) / (FruT_c_KmFru + Fru_e + Fru_c + FruT_c_alpha * Fru_e * Fru_c / FruT_c_KmFru)
   with FruT_c_Vmax = 69.1, FruT_c_KmFru = 3.91, FruT_c_alpha = 0.75
25. AK_g: 2 ADP_g [glycosome] <=> AMP_g [glycosome] + ATP_g [glycosome]
   modifiers: ADP_g [glycosome], AMP_g [glycosome], ATP_g [glycosome]
   rate = vAK(ADP_g, AMP_g, ATP_g, AK_g_k1, AK_g_k2)
   with AK_g_k1 = 480, AK_g_k2 = 1000
26. _6PGDH_c: NADP_c [cytosol] + _6PG_c [cytosol] <=> CO2_c [cytosol] + NADPH_c [cytosol] + Rul5P_c [cytosol]
   modifiers: _6PG_c [cytosol], NADP_c [cytosol], Rul5P_c [cytosol], NADPH_c [cytosol]
   rate = v2sub2prod(_6PGDH_c_Vmax, _6PGDH_c_Keq, _6PG_c, _6PGDH_c_Km6PG, NADP_c, _6PGDH_c_KmNADP, Rul5P_c, _6PGDH_c_KmRul5P, NADPH_c, _6PGDH_c_KmNADPH)
   with _6PGDH_c_Vmax = 10.6, _6PGDH_c_Keq = 47, _6PGDH_c_Km6PG = 0.0035, _6PGDH_c_KmNADP = 0.001, _6PGDH_c_KmRul5P = 0.03, _6PGDH_c_KmNADPH = 0.0006
27. PPI_c: Rul5P_c [cytosol] <=> Rib5P_c [cytosol]
   modifiers: Rul5P_c [cytosol], Rib5P_c [cytosol]
   rate = v1sub1prod(PPI_c_Vmax, PPI_c_Keq, Rul5P_c, PPI_c_KmRul5P, Rib5P_c, PPI_c_KmRib5P)
   with PPI_c_Vmax = 72, PPI_c_Keq = 5.6, PPI_c_KmRul5P = 1.4, PPI_c_KmRib5P = 4
28. PPI_g: Rul5P_g [glycosome] <=> Rib5P_g [glycosome]
   modifiers: Rul5P_g [glycosome], Rib5P_g [glycosome]
   rate = v1sub1prod(PPI_g_Vmax, PPI_g_Keq, Rul5P_g, PPI_g_KmRul5P, Rib5P_g, PPI_g_KmRib5P)
   with PPI_g_Vmax = 72, PPI_g_Keq = 5.6, PPI_g_KmRul5P = 1.4, PPI_g_KmRib5P = 4
29. _6PGDH_g: _6PG_g [glycosome] + NADP_g [glycosome] <=> Rul5P_g [glycosome] + CO2_g [glycosome] + NADPH_g [glycosome]
   modifiers: _6PG_g [glycosome], NADP_g [glycosome], Rul5P_g [glycosome], NADPH_g [glycosome]
   rate = v2sub2prod(_6PGDH_g_Vmax, _6PGDH_g_Keq, _6PG_g, _6PGDH_g_Km6PG, NADP_g, _6PGDH_g_KmNADP, Rul5P_g, _6PGDH_g_KmRul5P, NADPH_g, _6PGDH_g_KmNADPH)
   with _6PGDH_g_Vmax = 10.6, _6PGDH_g_Keq = 47, _6PGDH_g_Km6PG = 0.0035, _6PGDH_g_KmNADP = 0.001, _6PGDH_g_KmRul5P = 0.03, _6PGDH_g_KmNADPH = 0.0006
30. GlcT_g: Glc_c [cytosol] <=> Glc_g [glycosome]
   modifiers: Glc_c [cytosol], Glc_g [glycosome]
   rate = mass_action_rev(GlcT_g_k1, Glc_c, GlcT_g_k2, Glc_g)
   with GlcT_g_k1 = 250000, GlcT_g_k2 = 250000
31. GlcT_c: Glc_e [default] <=> Glc_c [cytosol]
   modifiers: Glc_e [default], Glc_c [cytosol]
   rate = GlcT_c_Vmax * (Glc_e - Glc_c) / (GlcT_c_KmGlc + Glc_e + Glc_c + GlcT_c_alpha * Glc_e * Glc_c / GlcT_c_KmGlc)
   with GlcT_c_Vmax = 111.7, GlcT_c_KmGlc = 1, GlcT_c_alpha = 0.75
32. PGL_g: _6PGL_g [glycosome] <=> _6PG_g [glycosome]
   modifiers: _6PGL_g [glycosome], _6PG_g [glycosome]
   rate = glycosome * PGL_g_k * (_6PGL_g - _6PG_g / PGL_g_Keq) + v1sub1prod(PGL_g_Vmax, PGL_g_Keq, _6PGL_g, PGL_g_Km6PGL, _6PG_g, PGL_g_Km6PG)
   with PGL_g_Vmax = 5, PGL_g_Keq = 20000, PGL_g_Km6PGL = 0.05, PGL_g_Km6PG = 0.05, PGL_g_k = 0.055
33. TR_c: TS2_c [cytosol] + NADPH_c [cytosol] <=> NADP_c [cytosol] + TSH2_c [cytosol]
   modifiers: TS2_c [cytosol], NADPH_c [cytosol], TSH2_c [cytosol], NADP_c [cytosol]
   rate = v2sub2prod(TR_c_Vmax, TR_c_Keq, TS2_c, TR_c_KmTS2, NADPH_c, TR_c_KmNADPH, TSH2_c, TR_c_KmTSH2, NADP_c, TR_c_KmNADP)
   with TR_c_Vmax = 252, TR_c_Keq = 434, TR_c_KmTS2 = 0.0069, TR_c_KmNADPH = 0.00077, TR_c_KmTSH2 = 0.0018, TR_c_KmNADP = 0.081
34. PGK_g: _13BPGA_g [glycosome] + ADP_g [glycosome] <=> _3PGA_g [glycosome] + ATP_g [glycosome]
   modifiers: _13BPGA_g [glycosome], ADP_g [glycosome], _3PGA_g [glycosome], ATP_g [glycosome]
   rate = v2sub2prod(PGK_g_Vmax, PGK_g_Keq, _13BPGA_g, PGK_g_Km13BPGA, ADP_g, PGK_g_KmADP, _3PGA_g, PGK_g_Km3PGA, ATP_g, PGK_g_KmATP)
   with PGK_g_Vmax = 2862, PGK_g_Keq = 3377, PGK_g_Km13BPGA = 0.003, PGK_g_KmADP = 0.1, PGK_g_Km3PGA = 1.62, PGK_g_KmATP = 0.29
35. G3PDH_g: NADH_g [glycosome] + DHAP_g [glycosome] <=> Gly3P_g [glycosome] + NAD_g [glycosome]
   modifiers: DHAP_g [glycosome], NADH_g [glycosome], Gly3P_g [glycosome], NAD_g [glycosome]
   rate = v2sub2prod(G3PDH_g_Vmax, G3PDH_g_Keq, DHAP_g, G3PDH_g_KmDHAP, NADH_g, G3PDH_g_KmNADH, Gly3P_g, G3PDH_g_KmGly3P, NAD_g, G3PDH_g_KmNAD)
   with G3PDH_g_Vmax = 465, G3PDH_g_Keq = 17085, G3PDH_g_KmDHAP = 0.1, G3PDH_g_KmNADH = 0.01, G3PDH_g_KmGly3P = 2, G3PDH_g_KmNAD = 0.4
36. ATPu_c: ATP_c [cytosol] => ADP_c [cytosol]
   modifiers: ATP_c [cytosol], ADP_c [cytosol]
   rate = ATPu_c_k * ATP_c / ADP_c
   with ATPu_c_k = 50
37. GK_g: Gly3P_g [glycosome] + ADP_g [glycosome] <=> Gly_e [default] + ATP_g [glycosome]
   modifiers: Gly3P_g [glycosome], ADP_g [glycosome], Gly_e [default], ATP_g [glycosome]
   rate = v2sub2prod(GK_g_Vmax, GK_g_Keq, Gly3P_g, GK_g_KmGly3P, ADP_g, GK_g_KmADP, Gly_e, GK_g_KmGly, ATP_g, GK_g_KmATP)
   with GK_g_Vmax = 200, GK_g_Keq = 0.000837, GK_g_KmGly3P = 3.83, GK_g_KmADP = 0.56, GK_g_KmGly = 0.44, GK_g_KmATP = 0.24
38. ALD_g: Fru16BP_g [glycosome] <=> GA3P_g [glycosome] + DHAP_g [glycosome]
   modifiers: ATP_g [glycosome] (lowers the rate), ADP_g [glycosome] (lowers the rate), AMP_g [glycosome] (lowers the rate), Fru16BP_g [glycosome], GA3P_g [glycosome], DHAP_g [glycosome]
   rate = ALD_g_Vmax * Fru16BP_g * (1 - GA3P_g * DHAP_g / (Fru16BP_g * ALD_g_Keq)) / (ALD_g_KmFru16BP * (1 + ATP_g / ALD_g_KiATP + ADP_g / ALD_g_KiADP + AMP_g / ALD_g_KiAMP) * (1 + GA3P_g / ALD_g_KmGA3P + DHAP_g / ALD_g_KmDHAP + Fru16BP_g / (ALD_g_KmFru16BP * (1 + ATP_g / ALD_g_KiATP + ADP_g / ALD_g_KiADP + AMP_g / ALD_g_KiAMP)) + GA3P_g * DHAP_g / (ALD_g_KmGA3P * ALD_g_KmDHAP) + Fru16BP_g * GA3P_g / (ALD_g_KmFru16BP * ALD_g_KiGA3P * (1 + ATP_g / ALD_g_KiATP + ADP_g / ALD_g_KiADP + AMP_g / ALD_g_KiAMP))))
   with ALD_g_Vmax = 560, ALD_g_KmFru16BP = 0.009, ALD_g_KiATP = 0.68, ALD_g_KiADP = 1.51, ALD_g_KiAMP = 3.65, ALD_g_Keq = 0.084, ALD_g_KmGA3P = 0.067, ALD_g_KmDHAP = 0.015, ALD_g_KiGA3P = 0.098
39. GAPDH_g: GA3P_g [glycosome] + NAD_g [glycosome] + Pi_g [glycosome] <=> NADH_g [glycosome] + _13BPGA_g [glycosome]
   modifiers: GA3P_g [glycosome], NAD_g [glycosome], _13BPGA_g [glycosome], NADH_g [glycosome]
   rate = v2sub2prod(GAPDH_g_Vmax, GAPDH_g_Keq, GA3P_g, GAPDH_g_KmGA3P, NAD_g, GAPDH_g_KmNAD, _13BPGA_g, GAPDH_g_Km13BPGA, NADH_g, GAPDH_g_KmNADH)
   with GAPDH_g_Vmax = 720.9, GAPDH_g_Keq = 0.066, GAPDH_g_KmGA3P = 0.15, GAPDH_g_KmNAD = 0.45, GAPDH_g_Km13BPGA = 0.1, GAPDH_g_KmNADH = 0.02
40. GPO_c: Gly3P_c [cytosol] => DHAP_c [cytosol]
   modifier: Gly3P_c [cytosol]
   rate = v1sub(GPO_c_Vmax, Gly3P_c, GPO_c_KmGly3P)
   with GPO_c_Vmax = 368, GPO_c_KmGly3P = 1.7

Functions
- vAK(ADP, AMP, ATP, k1, k2) = k1 * ADP^2 - AMP * ATP * k2
- v2sub2prod(Vfmax, Keq, S1, Ks1, S2, Ks2, P1, Kp1, P2, Kp2) = Vfmax * S1 * S2 * (1 - P1 * P2 / (Keq * S1 * S2)) / (Ks1 * Ks2 * (1 + S1 / Ks1 + P1 / Kp1) * (1 + S2 / Ks2 + P2 / Kp2))
- v1sub(Vfmax, S, Ks) = Vfmax * S / (Ks * (1 + S / Ks))
- v2sub2prod_compinhib(Vfmax, Keq, S1, Ks1, S2, Ks2, P1, Kp1, P2, Kp2, I1, Ki1, I2, Ki2) = Vfmax * S1 * S2 * (1 - P1 * P2 / (Keq * S1 * S2)) / (Ks1 * Ks2 * (1 + S1 / Ks1 + P1 / Kp1) * (1 + S2 / Ks2 + P2 / Kp2 + I1 / Ki1 + I2 / Ki2))
- mass_action_rev(k1, S, k2, P) = k1 * S - k2 * P
- v1sub1prod(Vfmax, Keq, S, Ks, P, Kp) = Vfmax * S * (1 - P / (Keq * S)) / (Ks * (1 + S / Ks + P / Kp))
- mass_action_irrev(k, S) = k * S

This is Kerkhoven2013 - Glycolysis and Pentose Phosphate Pathway in T.brucei - MODEL C in fructose medium (with glucosomal ribokinase) (BioModels BIOMD0000000515).

Organism: Trypanosoma brucei
Publication: PMID 24339766
Annotated as: GO:0006098, GO:0006096

Kerkhoven2013 - Glycolysis and Pentose Phosphate Pathway in T.brucei - MODEL C in fructose medium (with glucosomal ribokinase)
There are six models (Model A, B, C, C-fruc, D, D-fruc) described in the paper. Model A ( BIOMD0000000513 ) is the model developed originally by Achar et al. (2012) ( BIOMD0000000428 ), which describes glycolysis in T.brucei. This glycolysis model is extended to include pentose phosphate pathway (PPP), which is Model B (( BIOMD0000000514 ). Model B is further extended to include glycosomal ribokinase, leading to Model C ( BIOMD0000000510 ). Model D ( BIOMD0000000511 ) is again an extension of Model B, which includes an ATP:ADP antiporter. Model C-fruc ( BIOMD0000000515 ) and Model D-fruc ( BIOMD0000000516 ) are extensions of Model C and D, respectively, which includes fructose transporter and its subsequent utilizing reactions. This model correspond to Model C-fruc of the paper.
This model is described in the article:
Handling uncertainty in dynamic models: the pentose phosphate pathway in Trypanosoma brucei.
Kerkhoven EJ, Achcar F, Alibu VP, Burchmore RJ, Gilbert IH, Trybiło M, Driessen NN, Gilbert D, Breitling R, Bakker BM, Barrett MP.
PLoS Comput Biol. 2013 Dec;9(12):e1003371.
Abstract:
Dynamic models of metabolism can be useful in identifying potential drug targets, especially in unicellular organisms. A model of glycolysis in the causative agent of human African trypanosomiasis, Trypanosoma brucei, has already shown the utility of this approach. Here we add the pentose phosphate pathway (PPP) of T. brucei to the glycolytic model. The PPP is localized to both the cytosol and the glycosome and adding it to the glycolytic model without further adjustments leads to a draining of the essential bound-phosphate moiety within the glycosome. This phosphate "leak" must be resolved for the model to be a reasonable representation of parasite physiology. Two main types of theoretical solution to the problem could be identified: (i) including additional enzymatic reactions in the glycosome, or (ii) adding a mechanism to transfer bound phosphates between cytosol and glycosome. One example of the first type of solution would be the presence of a glycosomal ribokinase to regenerate ATP from ribose 5-phosphate and ADP. Experimental characterization of ribokinase in T. brucei showed that very low enzyme levels are sufficient for parasite survival, indicating that other mechanisms are required in controlling the phosphate leak. Examples of the second type would involve the presence of an ATP:ADP exchanger or recently described permeability pores in the glycosomal membrane, although the current absence of identified genes encoding such molecules impedes experimental testing by genetic manipulation. Confronted with this uncertainty, we present a modeling strategy that identifies robust predictions in the context of incomplete system characterization. We illustrate this strategy by exploring the mechanism underlying the essential function of one of the PPP enzymes, and validate it by confirming the model predictions experimentally.